Estrogen receptor pathway
Organism: Homo sapiens. WikiPathways WP2881.
Classified as: estrogen signaling pathway

The estrogen receptor is a nuclear receptor that is activated upon ligand binding and subsequently translocates to the nuclear. There, it activates transcription of target genes involved in  essential cellular processes. The ER receptor has been implicated in a multitude of diseases, most notably cancer (breast/ovarian).

Proteins on this pathway have targeted assays available via the CPTAC Assay Portal.

Steps of the pathway:
- Estrogen leads to ESR1
- ESR1 leads to ESR1:Ligand complex
- ESR1:Ligand complex leads to 2xESR1:2xLigand complex
- 2xESR1:2xLigand complex leads to ERE; Ligand; Ligand (2xESR1 complex)
- ESR1 leads to Ligand:ESR1 complex
- Ligand:ESR1 complex leads to 2xESR1:2xLigand complex

Also drawn, without a connecting line: Coregulators (SP1, JUN); (PPARA, NR0B2); (CYP1A1, CYP1A2, CYP1B1); (PDK4, ACOX1, GPAM, PCK1); STAT3

Gene products (13): SP1, ESR1, JUN, PDK4, STAT3, ACOX1, GPAM, PCK1, CYP1A1, PPARA, CYP1A2, NR0B2, CYP1B1

Small molecules: Estrogen (CHEBI:4903), Ligand (CHEBI:48705)

Diagram labels: Nucleus; Drug and steroid metabolism; Metabolism; Transcription factors; Cell proliferation and apoptosis
Literature for components:
- ESR1: PMID 21124311
References:
- Tachibana K et al. . PMID 16197558
- Pavek P et al. (2008) Xenobiotic-induced transcriptional regulation of xenobiotic metabolizing enzymes of the cytochrome P450 superfamily in human extrahepatic tissues. Curr Drug Metab. PMID 18288955
- Wang JC et al. . PMID 15501915
- Xu RX et al. (2004) A structural basis for constitutive activity in the human CAR/RXRalpha heterodimer. Mol Cell. PMID 15610735
- Lindsey S et al. . PMID 21226706
- Han S et al. (2009) Mechanism of vitamin D receptor inhibition of cholesterol 7alpha-hydroxylase gene transcription in human hepatocytes. Drug Metab Dispos. PMID 19106115
- Gao H et al. (2008) Genome-wide identification of estrogen receptor alpha-binding sites in mouse liver. Mol Endocrinol. PMID 17901129
- Fijten RR et al. (2013) Pathways for ligand activated nuclear receptors to unravel the genomic responses induced by hepatotoxicants. Curr Drug Metab. PMID 24261707
- Echchgadda I et al. (2004) Dehydroepiandrosterone sulfotransferase is a target for transcriptional induction by the vitamin D receptor. Mol Pharmacol. PMID 14978251
- Weiss C et al. (2005) TCDD induces c-jun expression via a novel Ah (dioxin) receptor-mediated p38-MAPK-dependent pathway. Oncogene. PMID 15897893
- Drocourt L et al. (2002) Expression of CYP3A4, CYP2B6, and CYP2C9 is regulated by the vitamin D receptor pathway in primary human hepatocytes. J Biol Chem. PMID 11991950
- Handschin C et al. . PMID 15581595
- Vezina CM et al. (2004) Subchronic exposure to TCDD, PeCDF, PCB126, and PCB153: effect on hepatic gene expression. Environ Health Perspect. PMID 15598615
- Mandard S et al. (2004) Peroxisome proliferator-activated receptor alpha target genes. Cell Mol Life Sci. PMID 14999402
- Köhle C et al. (2007) Coordinate regulation of Phase I and II xenobiotic metabolisms by the Ah receptor and Nrf2. Biochem Pharmacol. PMID 17266942
- Krogsdam AM et al. (2002) Nuclear receptor corepressor-dependent repression of peroxisome-proliferator-activated receptor delta-mediated transactivation. Biochem J. PMID 11903058
- Handschin C et al. (2005) Regulatory network of lipid-sensing nuclear receptors: roles for CAR, PXR, LXR, and FXR. Arch Biochem Biophys. PMID 15581595
- Cai Y et al. (2002) The role of hepatocyte RXR alpha in xenobiotic-sensing nuclear receptor-mediated pathways. Eur J Pharm Sci. PMID 11803135
- Maglich JM et al. (2003) Identification of a novel human constitutive androstane receptor (CAR) agonist and its use in the identification of CAR target genes. J Biol Chem. PMID 12611900
- . PMID 12573484
- Hashimoto K et al. . PMID 21908933
- Jeon MS et al. (2000) The murine IL-2 promoter contains distal regulatory elements responsive to the Ah receptor, a member of the evolutionarily conserved bHLH-PAS transcription factor family. J Immunol. PMID 11120824
- Pascussi JM et al. (2003) The expression of CYP2B6, CYP2C9 and CYP3A4 genes: a tangle of networks of nuclear and steroid receptors. Biochim Biophys Acta. PMID 12573484
- Maglich JM et al. (2004) The nuclear receptor CAR is a regulator of thyroid hormone metabolism during caloric restriction. J Biol Chem. PMID 15004031
- Le Vee M et al. (2010) Involvement of aryl hydrocarbon receptor in basal and 2,3,7,8-tetrachlorodibenzo-p-dioxin-induced expression of target genes in primary human hepatocytes. Toxicol In Vitro. PMID 20619336
- Rodríguez-Sosa M et al. . PMID 16289099
- Li AC et al. . PMID 15489539
- Hockley SL et al. (2007) AHR- and DNA-damage-mediated gene expression responses induced by benzo(a)pyrene in human cell lines. Chem Res Toxicol. PMID 17944540
- Weiss C et al. (2008) TCDD deregulates contact inhibition in rat liver oval cells via Ah receptor, JunD and cyclin A. Oncogene. PMID 17952121
- Gadaleta RM et al. (2010) Bile acids and their nuclear receptor FXR: Relevance for hepatobiliary and gastrointestinal disease. Biochim Biophys Acta. PMID 20399894
- Haarmann-Stemmann T et al. (2009) Growth factors, cytokines and their receptors as downstream targets of arylhydrocarbon receptor (AhR) signaling pathways. Biochem Pharmacol. PMID 18848820
- Willson TM et al. (2002) PXR, CAR and drug metabolism. Nat Rev Drug Discov. PMID 12120277
- Nilsson S et al. . PMID 21124311
- Smoak KA et al. (2004) Mechanisms of glucocorticoid receptor signaling during inflammation. Mech Ageing Dev. PMID 15541765
- Rochette-Egly C et al. (2009) Dynamic and combinatorial control of gene expression by nuclear retinoic acid receptors (RARs). Nucl Recept Signal. PMID 19471584
- Sugatani J et al. . PMID 11343253
- Timsit YE et al. (2007) CAR and PXR: the xenobiotic-sensing receptors. Steroids. PMID 17284330
- Rowlands JC et al. (1997) Aryl hydrocarbon receptor-mediated signal transduction. Crit Rev Toxicol. PMID 9099515
- Echchgadda I et al. (2007) The xenobiotic-sensing nuclear receptors pregnane X receptor, constitutive androstane receptor, and orphan nuclear receptor hepatocyte nuclear factor 4alpha in the regulation of human steroid-/bile acid-sulfotransferase. Mol Endocrinol. PMID 17595319
- . PMID 15340055
- Bock KW . PMID 21420387
- Hariparsad N et al. (2009) Identification of pregnane-X receptor target genes and coactivator and corepressor binding to promoter elements in human hepatocytes. Nucleic Acids Res. PMID 19129222
- Marchand A et al. (2005) 2,3,7,8-Tetrachlorodibenzo-p-dioxin induces insulin-like growth factor binding protein-1 gene expression and counteracts the negative effect of insulin. Mol Pharmacol. PMID 15496506